MNXR109437: biphenyl,NADH:oxygen oxidoreductase (2,3-hydroxylating)

Reaction: H(+) (MNXM1) + biphenyl (MNXM2809) + O2 (MNXM735438) + NADPH (MNXM738702) = (2R,3S)-3-phenylcyclohexa-3,5-diene-1,2-diol (MNXM2294) + NADP(+) (MNXM5)
Mass and charge balanced.
EC numbers: 1.14.12.18 (biphenyl 2,3-dioxygenase)

The same reaction in each source database:
- KEGG R05264 (biphenyl,NADH:oxygen oxidoreductase (2,3-hydroxylating)): Biphenyl + Oxygen + NADPH + H+ <=> cis-2,3-Dihydro-2,3-dihydroxybiphenyl + NADP+
- ModelSEED rxn03576 (biphenyl,NADH:oxygen oxidoreductase (2,3-hydroxylating); R05264): NADPH + O2 + H+ + Biphenyl = NADP + cis-2,3-Dihydro-2,3-dihydroxybiphenyl
